# hsa-miR-520c-3p

Organism: Homo sapiens
Source: miRTarBase
Content: experimentally tested microRNA to target interactions; genes are those of the organism named

Repressed targets with strong evidence (11):
- CD44 (CD44 molecule (IN blood group)): Luciferase reporter assay, Western blot; qRT-PCR, Western blot, Luciferase reporter assay; Luciferase reporter assay, qRT-PCR, Western blot; PMID 18193036, 19158933, 28161058
- GPC3 (glypican 3): Flow, Luciferase reporter assay, Western blot; Luciferase reporter assay, QRTPCR, Western blot; qRT-PCR, Western blot; PMID 23647462, 23607462, 27633306
- MTOR (mechanistic target of rapamycin kinase): Luciferase reporter assay, qRT-PCR, Western blot (site AGAACUCAUCAUAAGUACUUG); PMID 21898400
- APP (amyloid beta precursor protein): Luciferase reporter assay, Western blot, qRT-PCR (site AATCCCTGTTCATTGTAAGCACTTTT, AAUCCCUGUUCAUUGUAAGCACUUUU); PMID 18684319
- MICA (MHC class I polypeptide-related sequence A): Flow, Luciferase reporter assay, Western blot (site AAGUGCUU, AAGUGCU); PMID 23820258
- RAB22A (RAB22A, member RAS oncogene family): PAR-CLIP, luciferasereporterassay, westernblotting; PMID 31897193
- SIRT1 (sirtuin 1): Luciferase reporter assay, qRT-PCR, Western blot (site UGAAAUUGCACAGUAAGCAUUUA); PMID 21898400
- BRMS1 (BRMS1 transcriptional repressor and anoikis regulator): Luciferase reporter assay, Western blotting; PMID 34096224
- STAT3 (signal transducer and activator of transcription 3): Luciferase reporter assay, qRT-PCR, Western blot (site CACGCCUGUAAUCCCAGCACUUUGGGAGGC, CACGCCUGUAAUCCCGAUUCUAGGGAGGC); PMID 28112380
- IRF2 (interferon regulatory factor 2): Immunohistochemistry, Luciferase reporter assay, qRT-PCR, Western blot (site UGCACCUUAUCUUAAAGCACUUA, UGCACCUUAUCUUAAACGUGAUA); PMID 28203525
- EIF4G1 (eukaryotic translation initiation factor 4 gamma 1): Luciferase reporter assay, qRT-PCR, Western blot; PMID 24497838

Weak evidence from HITS-CLIP, PMID 19536157 (10):
KBTBD6, ADAM17, ZBED1, FAHD1, GOLGA2, ZNF454, CDIPT, ACOX1, FAM114A1, MAPKAPK5

Weak evidence from HITS-CLIP, PMID 21572407 (1):
- PCNX2 (pecanex 2)

Weak evidence from HITS-CLIP, PMID 22927820 (7):
MTMR9, STAC2, ENTPD4, HAS2, SLC35F6, LIAS, CCDC30

Weak evidence from HITS-CLIP, PMID 23313552 (125):
ABCG8, ABHD18, ACOT9, ANKS4B, APEX2, ASB16, ATP1B3, BCAS4, BHMT2, BKGD, C14orf119, C1orf50, CAPZA2, CCDC125, CCDC198, CCL5, CD28, CEP104, CFAP68, CPT1A, CXorf38, DCTN5, DDI2, DNAJB13, DNAJB4,
DNAL1, DRAXIN, EIF2B2, ESR2, F2RL1, FAAP24, FKBP14, FOXRED2, GDF5-AS1, GEMIN8, GNB5, GPR137B, GPRIN3, GTF2H3, GTF2IRD2, GTF2IRD2B, H2BC11, HOOK3, HS3ST1, IRAK4, ISCA2, KCND3, KCNK6, KLHL27, LDHD,
LGSN, LINC00598, LRIF1, LRRD1, LY6G5B, MAN2B2, MANEAL, METTL8, MINK1, MSH3, MSRB2, MTRFR, MYLK3, MYO1F, MYPN, NOL9, NUDT3, NUGGC, OCIAD1, ORAI2, PARD3, PDE4C, PDHB, PIGO, PRPF4,
PRXL2A, PTGIS, QRFPR, RABGAP1L, RBM41, RFK, RNF115, RNF19B, RNF34, RPL14, RTN2, SANBR, SERINC1, SF3B3, SGTB, SH3BP5, SLC1A5, SLC25A33, SLC35F5, SLC6A4, SLC7A11, SPRING1, STX4, SUGP1, SYNPO2L,
TENT4B, THEM4, TIMM10, TLR7, TMEM127, TMOD3, TNIP3, TRAF3IP2, TRIOBP, TSPAN6, UBE2V2, UBOX5, USP15, VPS53, WWC1, XTBD1, ZMAT3, ZNF174, ZNF347, ZNF426, ZNF446, ZNF578, ZNF665, ZNF7, ZYG11A

Weak evidence from HITS-CLIP, PMID 23706177 (6):
RAB42, ZNF785, ABI2, N4BP2L2, WDR73, RMND1

Weak evidence from HITS-CLIP, PMID 23824327 (30):
RANGAP1, POLR3F, FEM1A, DEGS1, ESR1, WDR53, SEC23B, TM4SF5, APOH, SLC35H1, CHCHD5, CYB5A, MELK, ICA1L, MFSD2A, POLM, SRCAP, SPCS1, C15orf40, GATAD1, PNRC1, FBXL2, SPIB, ELOC, OSTM1,
LSM3, GTF2H2C, CBX5, H2BC8, ZNF554

Weak evidence from HITS-CLIP, PMID 24906430 (1):
MYH9

Weak evidence from HITS-CLIP, PMID 27418678 (11):
- C17orf75 (chromosome 17 open reading frame 75)
- DCPH1 (damage control phosphatase 1)
- DNAAF10 (dynein axonemal assembly factor 10)
- FAM241A (family with sequence similarity 241 member A)
- LRRC58 (leucine rich repeat containing 58)
- MPPE1 (metallophosphoesterase 1)
- MRPS10 (mitochondrial ribosomal protein S10)
- OLAH (oleoyl-ACP hydrolase)
- SON (SON DNA and RNA binding protein)
- SP2 (Sp2 transcription factor)
- ZNF786 (zinc finger protein 786)

Weak evidence from PAR-CLIP, HITS-CLIP, PMID 21572407 (1):
ULK1

Weak evidence from PAR-CLIP, PMID 20371350 (16):
RPL17-C18orf32 CCDC6 KBTBD2 PSD3 NR2F2 POU2F1 PRRG4 CRK COX6B1 ZBTB18 KLHL21 CLIP4 RBM12B C18orf32 HAUS8 AGMAT

Weak evidence from PAR-CLIP, PMID 21572407 (34):
TMEM100, SNAP47, FOXJ2, MASTL, PTPDC1, GDF11, RGMB, FAABTP, HSPA13, POLR3A, HOXB3, ZNF805, GATA6, RHOC, SAMD8, DAD1, LCLAT1, PRKACB, SIK1, FAM89A, SATB2, EIF2S1, DIS3L, TNKS2, F2RL3,
SH3GLB1, HSPA4L, MED17, TFAP4, LIN52, MBNL3, SAMD12, GLO1, DNAJB14

Weak evidence from PAR-CLIP, PMID 22012620 (61):
ADAT2, ETNK1, FHDC1, ATP6V1C1, ZNF264, LIMA1, HADHB, TIPE1, PER1, UNK, EEIG2, TNFRSF10B, PAK2, ZNF385A, MAP1B, KLF3, SLAIN2, BTG1, KREMEN1, PIGA, DLGAP5, TXK, INO80D, HIVEP2, RNASEH1,
TIMM17A, REST, ZNF532, PALS1, ARL10, SERF1B, DPYSL2, IGF1R, ELAVL2, NHSL2, MCUR1, CLCN3, CCND2, CECR2, GALNT3, SAR1B, CUL3, BRI3BP, RASGEF1A, KCNJ8, ICMT, FBXL7, NME6, MBNL1, LEFTY1,
DPP8, CCSAP, HAS3, EXO5, HABP4, RPRD2, AVL9, SERF1A, SUZ12, ABHD15, HMBOX1

Weak evidence from PAR-CLIP, PMID 22100165 (13):
ABLIM1, ATAD2, BACH1, CADM2, EMC1, FAM9C, FGF7, HIP1, IFFO1, ITGA2, MACIR, SORCS2, TSR1

Weak evidence from PAR-CLIP, PMID 22291592 (4):
- DDR2 (discoidin domain receptor tyrosine kinase 2)
- FEM1C (fem-1 homolog C)
- MORC1 (MORC family CW-type zinc finger 1)
- SNX5 (sorting nexin 5)

Weak evidence from PAR-CLIP, PMID 23446348 (75):
AGO3 BCL2L2 BMP8B C9orf40 CAVIN1 CEP72 CMPK1 CNKSR3 COX19 CRCP CREB1 CREBRF CRISPLD2 CYCS DCTN6 DNAJC10 EFCAB11 ELK4 FANCA FOXK1 FOXK2 FXYD5 FZD9 GABPB1 GIGYF1
GINS4 GPR155 GPR157 GRK7 HMGB1 HNRNPR HYPK IFNAR2 IPO9 KCNA7 KCNMB1 KIF6 MCM7 MED16 MED18 MFAP2 MFN1 MIXL1 NEK8 NFIB NR2C2 NR2F6 PARP1 PDPK1 PFKP
PLA2G12A PPP1R14C PRIM1 QSOX1 RAB11FIP1 RESF1 SBNO1 SERF2 SLC28A1 SOCS5 TAOK1 TMEM134 TMEM38A TNRC6B TTC9 UBN2 UBXN2A WEE1 WSB1 YIPF4 YOD1 ZNF12 ZNF317 ZNF514 ZNF682

Weak evidence from PAR-CLIP, PMID 23592263 (27):
FHIP2A MIGA2 ZBTB34 ARID4B DUSP2 SPRED1 ERGIC2 FZD6 BSCL2 KIF13A MKNK2 MARK2 NR1D2 BLCAP KIAA0513 ZNFX1 KPNA2 CSNK1A1 CAPRIN2 DAZAP2 ZFYVE26 APH1A COX10 SLC22A23 ZBTB33
MYO1D LPAR2

Weak evidence from PAR-CLIP, PMID 24398324 (3):
RBBP6, SUCO, TXNIP

Weak evidence from PAR-CLIP, PMID 26701625 (7):
SYNJ2BP KLHDC10 PLEKHM1 RAB3IP KLHL8 SBF1 COX6C

Weak evidence from PAR-CLIP, PMID 27292025 (13):
DPP9, DSTYK, GCNT3, GRB10, HNRNPUL1, ISY1, KPNA6, LRCH3, NDUFAF3, SLC12A6, TRIM65, VAMP3, ZNF70
